Slc12a5 (MGI:MGI:1862037)
Organism: Mus musculus
Type: Gene Ontology causal activity model

Annotated activities:
- Slc12a5 acts causally upstream of or within chloride transport [mutant phenotype: PMID 11395011]
- Slc12a5 acts causally upstream of or within response to xenobiotic stimulus [mutant phenotype: PMID 15813942]
- Slc12a5 acts causally upstream of or within thermosensory behavior [mutant phenotype: PMID 15813942]
- Slc12a5 acts causally upstream of or within chemical synaptic transmission [mutant phenotype: PMID 11395011]
- Slc12a5 acts causally upstream of or within learning [mutant phenotype: PMID 15813942]
- Slc12a5 acts causally upstream of or within multicellular organism growth [mutant phenotype: PMID 15813942]
- Slc12a5 has potassium:chloride symporter activity [mutant phenotype: PMID 11395011]
- Slc12a5 has protein binding; input Slc12a5 [physical interaction: PMID 19307176]
Other statements:
- Slc12a5 (located in dendritic shaft (part of CNS neuron (sensu Vertebrata))) [direct assay: PMID 19307176]
- Slc12a5 (located in dendritic shaft) [direct assay: PMID 19307176]
- Slc12a5 (located in neuronal cell body (part of CNS neuron (sensu Vertebrata))) [direct assay: PMID 19307176]
- Slc12a5 (located in neuronal cell body) [direct assay: PMID 19307176]
- Slc12a5 (located in plasma membrane) [direct assay: PMID 11395011]